Regulon: yesN regulon
Species: Bacillus subtilis subsp. subtilis str. 168
Database: Abasy Atlas
Regulator gene: BSU06960, two-component response regulator [YesM]

Activated targets (12):
- yesO (BSU06970), ABC transporter substrate-binding protein: weak evidence
- rhgT (BSU07020), rhamnogalacturonan acetylesterase RhgT: weak evidence
- yesZ (BSU07080), beta-galactosidase YesZ: weak evidence
- yesY (BSU07070), rhamnogalacturonan acetylesterase YesY: weak evidence
- yesX (BSU07060), rhamnogalacturonan exolyase YesX: weak evidence
- yesW (BSU07050), rhamnogalacturonan endolyase YesW: weak evidence
- yesV (BSU07040), hypothetical protein: weak evidence
- yesU (BSU07030), hypothetical protein: weak evidence
- yesS (BSU07010), AraC family transcriptional regulator: weak evidence
- yesR (BSU07000), rhamnogalacturonyl hydrolase: weak evidence
- yesQ (BSU06990), ABC transporter permease: weak evidence
- yesP (BSU06980), ABC transporter permease: weak evidence
